# Lta4h, leukotriene A4 hydrolase (Rattus norvegicus)

Lipid-related gene in the LIPID MAPS Proteome Database (LMP013179). Gene ID 299732. UniProt Q499P2.

Alternate names: leukotriene A-4 hydrolase; LTA-4 hydrolase;
Map Location: 7q13
EC Number: 3.3.2.6
Catalytic Activity: (7E,9E,11Z,14Z)-(5S,6S)-5,6-epoxyicosa- 7,9,11,14-tetraenoate + H(2)O = (6Z,8E,10E,14Z)-(5S,12R)-5,12- dihydroxyicosa-6,8,10,14-tetraenoate
Cofactor: Note=Binds 1 zinc ion per subunit. ;
Pathway: Lipid metabolism; leukotriene B4 biosynthesis
Similarity: Belongs to the peptidase M1 family
Subcellular Location: Cytoplasm .
KEGG pathways: Arachidonic acid metabolism; Metabolic pathways
Reactome pathways: Arachidonic acid metabolism; Metabolism; Metabolism of lipids and lipoproteins; Synthesis of Leukotrienes (LT) and Eoxins (EX)
GO function: aminopeptidase activity (IEA); leukotriene-A4 hydrolase activity (IEA); metallopeptidase activity (IEA); poly(A) RNA binding (IEA); zinc ion binding (IEA)
GO process: leukotriene biosynthetic process (IEA); peptide catabolic process (IEA)
GO component: cytoplasm (IEA); extracellular vesicular exosome (IEA); nucleus (IEA)
Domains: Armadillo-type fold; Leukotriene A4 hydrolase; Peptidase M1, alanine aminopeptidase/leukotriene A4 hydrolase; Peptidase M1, leukotriene A4 hydrolase, aminopeptidase C-terminal; Peptidase M1, membrane alanine aminopeptidase, N-terminal